Regulated entity: BZLF1
Type: protein
Organism: Human herpesvirus 4 strain B95-8
Identifier: P03206
Protein name: Lytic switch protein BZLF1

Curated causal relations that act on it:
1. PAX5 (Paired box protein Pax-5) down-regulates the activity of BZLF1 (Lytic switch protein BZLF1, Human herpesvirus 4 strain B95-8) by binding.
  Evidence (PMID 23678172; Homo sapiens, B-lymphocyte): ... we demonstrate that Pax5 inhibits Z-mediated lytic viral gene expression and the release of infectious viral particles in latently infected epithelial cell lines. Conversely, we found that shRNA-mediated knockdown of endogenous Pax5 in a Burkitt lymphoma B-cell line leads to viral reactivation. Furthermore, we show that Pax5 reduces Z activation of early lytic viral promoters in reporter gene assays and inhibits Z binding to lytic viral promoters in vivo. We confirm that Pax5 and Z directly interact